Pathway figure: Activation of apoptosis by HCoVs
Paper: Human Coronaviruses: A Review of Virus–Host Interactions. Yvonne Xinyi Lim, et al. Diseases. 2016 Sep;4(3):26. PMC5456285, F4
Possible Homo sapiens genes, matched automatically to the figure's text: CASP8, CASP7, CASP6, CASP4, CASP5, TNFRSF10B, TNFRSF10A, CASP9, CASP10, CASP2, BAK1, CASP3, TNFRSF10C, BAX, TNFRSF10D, CASP14, CASP1, TNFRSF1A, TNFRSF1B, FAS, BCL2, BCL2L1, CASP12

Caption: Activation of apoptosis by HCoVs. Binding of death ligands to death receptor induces caspase 8 activation, which in turn activates effector caspases 3 and 7 to stimulate apoptosis. On the other hand, intrinsic pathway is regulated by pro-apoptotic and anti-apoptotic Bcl2 family proteins, such as Bcl-XL, Bcl2, Bax and Bak to induce MOMP. Subsequent caspase 9 activation caused by enhanced MOMP stimulates caspases 3 and 7 activation. During HCoV infection, the virus or specific viral proteins (yellow-orange boxes) target at multiple stages of both the extrinsic and intrinsic apoptosis signalling pathways.
